Organism: Escherichia coli K-12 MG1655
EC: 1.2.1.39
General function: Involved in oxidoreductase activity
Specific function: Acts almost equally well on phenylacetaldehyde, 4- hydroxyphenylacetaldehyde and 3,4-dihydroxyphenylacetaldehyde

## Metabolites
Benzeneacetic acid; Hydrogen ion; NAD; NADH; Phenylacetaldehyde; Water

## Gene Ontology
Function: catalytic activity; oxidoreductase activity
Process: metabolic process; oxidation reduction

## References
PMID 9097039, PMID 9278503, PMID 9109378, PMID 9043126, PMID 16738553

Protein: Phenylacetaldehyde dehydrogenase (feaB, b1385, UniProt P80668); also called PAD